DOK1 (Homo sapiens): relations recorded in PhosphoSitePlus

DOK1 has its phosphorylation controlled by IKBKB [PMID 15574499, 23749302, 27251275]; INSR [PMID 10688886, 11551902, 14766979, 15570572, 15592455, 16094384 and 20 more]; RET [PMID 10688886, 11551902, 15570572, 15592455, 16094384, 16153436 and 8 more]; SRC [PMID 10688886, 11489946, 11551902, 11841937, 15570572, 15592455 and 18 more].
DOK1 has its state changed by SRC [PMID 1652056, 7982920, 8052307, 9029085, 9307042, 9593664 and 47 more].